Drug: Docetaxel (JAN/INN)
KEGG drug D07866
Also called: Taxotere (TN)

Properties
  Formula: C43H53NO14
  Exact mass: 807.3466
  Mol weight: 807.88
  Source: Taxus baccata

Efficacy
  Antineoplastic, Tubulin depolymerization inhibitor

Diseases
  Breast cancer
  Non-small cell lung cancer
  Prostate cancer
  Gastric adenocarcinoma
  Head and neck cancer

Pathways of the targets
  Gap junction (hsa04540)

Metabolism
  Enzyme: CYP3A4

Class
  Metabolizing enzyme substrate
  DG01633  CYP3A/CYP3A4 substrate
  DG02913  CYP3A4 substrate

Classification
  Anatomical Therapeutic Chemical (ATC) classification > L ANTINEOPLASTIC AND IMMUNOMODULATING AGENTS > L01 ANTINEOPLASTIC AGENTS > L01C PLANT ALKALOIDS AND OTHER NATURAL PRODUCTS > L01CD Taxanes > L01CD02 Docetaxel
  USP drug classification > Antineoplastics > Antineoplastics, Other > Antineoplastics, Miscellaneous > Docetaxel
  Therapeutic category of drugs in Japan > 4  Agents affecting cellular function > 42  Antineoplastics > 424  Plant extract preparations > 4240  Plant extract preparations
  Drug groups > Metabolizing enzyme substrate > DG01633  CYP3A/CYP3A4 substrate > DG02913  CYP3A4 substrate > DG00694  Docetaxel
  Target-based classification of drugs > Not elsewhere classified > Cellular process > Cytoskeleton > TUBB
  New drug approvals in Europe [br08329.html] > European public assessment reports (EPAR) authorised medicine
  Drug metabolizing enzymes and transporters [br08309.html] > Drug metabolizing enzymes

Comment
  Taxane derivative
  Same as: C11231
  Therapeutic category: 4240
  ATC code: L01CD02
  Chemical structure group: DG00694
  Product (DG00694): D07866<JP/US> D02165<JP/US>

Cross-references
  CAS: 114977-28-5
  PubChem: 96024562
  ChEBI: 4672
  PDB-CCD: TXL[PDBj]
  LigandBox: D07866
  J-GLOBAL: J314.049K
